Candidate Homo sapiens genes, from OCR of the figure and alias matching: APOL2, ADAM17, STAT2, COL12A1, IFNB1, STAT1, FKBP9, SERPINB2, HLA-A, HMGCS1, ACO1, SOD1, PTX3, C7, PRPS1, LAMP1, LGALS1, PPAT

Caption: Ingenuity Pathway Analysis (IPA) of proteins deregulated in human dermal fibroblasts (HDFs) treated with leukocyte- and platelet-rich plasma (L-PRP) supernatant and related to an inflammatory response. Deregulation related to stimuli similar to those provided by (A) IFNB1 or (B) immunoglobulins was observed.
Paper: High-Throughput Proteomic Analysis of Human Dermal Fibroblast Response to Different Blood Derivatives: Autologous Topical Serum Derived from Plasma Rich in Growth Factors (PRGF) versus Leukocyte- and Platelet-Rich Plasma (L-PRP). Eduardo Anitua, et al. Biomolecules. 2022 Jul;12(7):1002. PMC9313262, F6
Pathway figure: High-Throughput Proteomic Analysis of Human Dermal Fibroblast Response to Different Blood Derivatives: Autologous Topical Serum Derived from Plasma Rich in Growth Factors (PRGF) versus Leukocyte- and Platelet-Rich Plasma (L-PRP)
